A drug

## Properties
* Formula: C21H29NO
* Exact mass: 311.2249
* Mol weight: 311.46

## Efficacy
* Analgesic (narcotic), Opioid receptor agonist

## Targets
* OPRM1

## Pathways of the targets
* Neuroactive ligand-receptor interaction (hsa04080)
* Morphine addiction (hsa05032)

## Class
* Neuropsychiatric agent
* DG01564  Opioid receptor agonist
* DG01563  mu-Opioid receptor agonist
* Analgesic
* DG01984  Opioid analgesics

This drug is Alphamethadol (INN).
KEGG drug D12674

## Classification
* Drug groups > Neuropsychiatric agent > DG01564  Opioid receptor agonist > DG01563  mu-Opioid receptor agonist
* Drug groups > Analgesic > DG01984  Opioid analgesics
* Target-based classification of drugs > G Protein-coupled receptors > Rhodopsin family > Opioid > OPRM1
* Narcotics and psychotropics in Japan [br08308.html] > Narcotics by Control Act Article 2 Table 1 (76 substances)

## Cross-references
* CAS: 17199-54-1
* PubChem: 497621087
